Disulfiram
organism not stated, Comparative Toxicogenomics Database, MeSH D004221

Disulfiram results in decreased activity of protein:
- NFKB1, RELA (PMID 10661865)
- ALDH1A1 (PMID 8562935)
- CYP2E1 (PMID 19616568)
- DBH (PMID 16163519)

Disulfiram results in decreased activity of:
- CYP2E1 (PMID 12803597)

Disulfiram metabolite results in decreased activity of protein:
- DBH (PMID 17414256)

Interactions in context:
- Disulfiram binds to and results in decreased activity of ALDH1A1 protein (PMID 2987944)
- Acetylcysteine inhibits the reaction [Disulfiram results in decreased activity of NFKB1 protein] (PMID 10661865)
- Acetylcysteine inhibits the reaction [Disulfiram results in decreased activity of RELA protein] (PMID 10661865)
